Protein glycosylation: steps and enzymes across species

Class: [Isoform 2]: Protein modification. Curated in 2 organisms.

Members:
- UDP-N-acetylglucosamine transferase subunit ALG13 (EC 2.4.1.141), 2 proteins: an N-acetyl-alpha-D-glucosaminyl-diphospho-di-trans,poly-cis-dolichol + UDP-N-acetyl-alpha-D-glucosamine = an N,N'-diacetylchitobiosyl-diphospho-di-trans,poly-cis-dolichol + UDP + H(+)
